Reaction: 3-O-beta-Cellobiosyl-beta-D-glucoside + 4-methylumbelliferone = 4-Methylumbelliferyl-3-O-beta-cellobiosyl-beta-D-glucoside + H2O
Not balanced or not checked.
Compounds:
- 3-O-beta-Cellobiosyl-beta-D-glucoside (MNXM163187; sabiorkM:25450)
- 4-methylumbelliferone (MNXM3866; chebi:17224), C10H8O3, charge 0, SMILES CC1=CC(=O)OC2=C1C=CC(O)=C2
- 4-Methylumbelliferyl-3-O-beta-cellobiosyl-beta-D-glucoside (MNXM166430; sabiorkM:25458)
- H2O (WATER; mnx:WATER), H2O, charge 0, SMILES [H]O[H]

The same reaction in each source database:
- SABIO-RK: H2O + 4-Methylumbelliferyl-3-O-beta-cellobiosyl-beta-D-glucoside = 4-Methylumbelliferone + 3-O-beta-Cellobiosyl-beta-D-glucoside

Names: licheninase
EC numbers: 3.2.1.73 (licheninase)
Source identifiers: SABIO-RK 10530
MetaNetX MNXR129804
